Pathway figure: Model of p66ShcA-mediated feed forward pathway of mitochondrial ROS and neurodegeneration in MS
Paper: Mitochondrial dysfunction and neurodegeneration in multiple sclerosis. Kimmy Su, et al. Front Physiol. 2013;4:169. PMC3722885, Figure 1
Candidate Homo sapiens genes, from OCR of the figure and alias matching: PIN1, PPIF, PRKCB

Caption: Model of p66ShcA-mediated feed forward pathway of mitochondrial ROS and neurodegeneration in MS. Under normal cellular conditions, p66ShcA is sequestered by Prx1 in an inactive form. Under the excessive cellular stressors associated with MS disease processes, p66ShcA is disassociated from Prx1 and is serine phosphorylated by PKC-β. Phosphorylated p66ShcA forms a complex with Pin1 isomerase, which leads to p66ShcA translocation into the intermitochondrial space (IMS). There, p66ShcA oxidizes cytochrome c and reduces oxygen to form mitochondrial ROS, which induces opening of the mitochondrial PTP. PTP opening subsequently induces the influx of solutes into the mitochondrial matrix resulting in loss of mitochondrial membrane potential and equilibrium of ionic gradients, which can prevent ATP synthesis, and promote matrix expansion, mitochondrial swelling, and membrane rupture leading to release of cytochrome c into the axoplasm and eventual neuronal death. Importantly, p66ShcA is part of a positive feed-forward signaling pathway that further elevates oxidative stress levels and activates mitochondria-mediated neuronal death.
